MAPK9: innate immunity interactions
Curated in InnateDB. Organism: Homo sapiens.

ARRB1 interacts with MAPK9 (physical association). two hybrid, PMID 25416956
ARRB2 interacts with MAPK9 (physical association). two hybrid, PMID 25416956
Cleavage reaction involving CASP3 and MAPK9 (cleavage; CASP3 as enzyme, MAPK9 as enzyme target). cleavage reaction, PMID 12821118
Complex of 3 interactors (physical association). coimmunoprecipitation, T cell, T-lymphocyte cell line, PMID 17189706
Complex of 3 interactors (physical association; JUN as transcription factor, SELE as promoter; SELE dna). affinity chromatography technology, endothelial cell, umbilical vein endothelial cell line, PMID 9006914
DUSP1 physically interacts with MAPK9 (physical interaction). anti tag coimmunoprecipitation, fibroblast, embryonic fibroblast cell line, PMID 11359773
DUSP16 physically interacts with MAPK9 (physical interaction). anti tag coimmunoprecipitation, fibroblast, embryonic fibroblast cell line, PMID 11359773; gst pull down, fibroblast, kidney cell line, PMID 14699111
MAP2K4 physically interacts with MAPK9 (physical interaction). gst pull down, PMID 12788955; gst pull down, fibroblast, kidney cell line, PMID 14699111; two hybrid, PMID 21900206; pull down, PMID 12788955
MAPK8IP1 physically interacts with MAPK9 (physical interaction). anti tag coimmunoprecipitation, epithelial cell, prostate cancer cell line, PMID 15998799; pull down, PMID 10490659
MAPK9 interacts with ATF2 (physical association). gst pull down, PMID 8654373; enzymatic study, PMID 16533805; enzymatic study, PMID 12788955; enzymatic study, PMID 8654373; two hybrid, PMID 17875713; pull down, PMID 8654373; unspecified method, PMID 9155018
MAPK9 interacts with WDR62 (physical association). anti tag coimmunoprecipitation, epithelial cell, embryonic kidney cell line, PMID 19910486; affinity chromatography technology, PMID 19910486
MAPK9 physically interacts with BCL10 (physical interaction). coimmunoprecipitation, T cell, T-lymphocyte cell line, PMID 17189706; anti tag coimmunoprecipitation, kidney cell line, PMID 17189706
MAPK9 physically interacts with DUSP10 (physical interaction). anti tag coimmunoprecipitation, fibroblast, embryonic fibroblast cell line, PMID 11359773
MAPK9 physically interacts with ELK1 (physical interaction). gst pull down, PMID 8654373; enzymatic study, PMID 8654373; two hybrid, PMID 17875713; enzymatic study, PMID 8846788; unspecified method, PMID 9155018
MAPK9 physically interacts with JUN (physical interaction). gst pull down, T cell, T-lymphocyte cell line, PMID 8001819; gst pull down, PMID 8654373; enzymatic study, PMID 8945519; affinity chromatography technology, PMID 12167088; enzymatic study, PMID 8985011; enzymatic study, PMID 19527717; enzymatic study, PMID 16533805; enzymatic study, PMID 10490605; enzymatic study, PMID 8001819; pull down, PMID 8654373; enzymatic study, PMID 17189706; enzymatic study, PMID 16824735; enzymatic study, PMID 8654373; pull down, PMID 8001819; enzymatic study, PMID 11278395; enzymatic study, PMID 12788955; two hybrid, PMID 17875713; enzymatic study, PMID 19910486; unspecified method, PMID 16061178; unspecified method, PMID 9155018
MAPK9 physically interacts with MAPKAP1 (physical interaction). gst pull down, B cell, Burkitt lymphoma cell line, PMID 15722200
MAPK9 physically interacts with Map2k7 (physical interaction). anti tag coimmunoprecipitation, fibroblast, kidney cell line, PMID 14699111
MAPK9 physically interacts with Mapk8ip1 (physical interaction). gst pull down, fibroblast, kidney cell line, PMID 14699111
NFATC4 physically interacts with MAPK9 (physical interaction). anti tag coimmunoprecipitation, kidney cell line, PMID 17875713; enzymatic study, PMID 17875713; two hybrid, PMID 17875713
NFE2 interacts with MAPK9 (physical association). affinity chromatography technology, epithelial cell, embryonic kidney cell line, PMID 19966288
Phosphorylation of MCL1 by MAPK9 (phosphorylation; MAPK9 as enzyme, MCL1 as enzyme target). in-gel kinase assay, kidney cell line, PMID 17670986
Phosphorylation of Rps6kb1 by MAPK9 (phosphorylation reaction; MAPK9 as enzyme, Rps6kb1 as enzyme target). protein kinase assay, epidermal cell, PMID 11279232
Phosphorylation of TP53 by MAPK9 (phosphorylation; MAPK9 as enzyme, TP53 as enzyme target). in-gel kinase assay, kidney cell line, PMID 11283254
Phosphorylation of CTNNB1 by MAPK9 (phosphorylation reaction; MAPK9 as enzyme, CTNNB1 as enzyme target). protein kinase assay, PMID 19667122
Phosphorylation of NFATC4 by MAPK9 (phosphorylation; MAPK9 as enzyme, NFATC4 as enzyme target). in-gel kinase assay, PMID 17875713
Phosphorylation of MAPK8IP1 by MAPK9 (phosphorylation; MAPK8IP1 as enzyme target, MAPK9 as enzyme). in-gel kinase assay, epithelial cell, prostate cancer cell line, PMID 15998799
Phosphorylation of MAP3K10 by MAPK9 (phosphorylation; MAPK9 as enzyme, MAP3K10 as enzyme target). in-gel kinase assay, fibroblast, kidney cell line, PMID 11278395
Phosphorylation of ELK1 by MAPK9 (phosphorylation; MAPK9 as enzyme, ELK1 as enzyme target). in-gel kinase assay, epithelial cell, cervical cancer cell line, PMID 8846788; in-gel kinase assay, ovary cell line, PMID 8654373
Phosphorylation of MAPK9 by MAP2K4 (phosphorylation; MAP2K4 as enzyme, MAPK9 as enzyme target). in-gel kinase assay, PMID 9841871
Phosphorylation of IRF3 by MAPK9 (phosphorylation reaction; MAPK9 as enzyme, IRF3 as enzyme target). in-gel kinase assay, kidney cell line, PMID 19153595
Phosphorylation of ATF2 by MAPK9 (phosphorylation; ATF2 as enzyme target, MAPK9 as enzyme). protein kinase assay, PMID 15192015; in-gel kinase assay, ovary cell line, PMID 8654373
Phosphorylation of ATF2 by MAPK9 (phosphorylation; MAPK9 as enzyme, ATF2 as enzyme target). protein kinase assay, PMID 15192015; in-gel kinase assay, ovary cell line, PMID 8654373
Phosphorylation of JUN by MAPK9 (phosphorylation; MAPK9 as enzyme, JUN as enzyme target). in-gel kinase assay, fibroblast, kidney cell line, PMID 11278395; in-gel kinase assay, T cell, T-lymphocyte cell line, PMID 17189706; in-gel kinase assay, ovary cell line, PMID 8654373; protein kinase assay, PMID 19527717
RARA physically interacts with MAPK9 (physical interaction). gst pull down, PMID 10383391
RARG physically interacts with MAPK9 (physical interaction). gst pull down, PMID 10383391
STAB2 interacts with MAPK9 (physical association). anti tag coimmunoprecipitation, epithelial cell, embryonic kidney cell line, PMID 18387958